Pathway figure: Silicon nanoparticles (SiNPs) on the flavonoid biosynthesis pathway in P70 pepper fruits during postharvest storage
Paper: Nano-silicon spraying enhances antioxidant defense and nutritional value in pepper fruits: a metabolomics insight. Yulin Liu, et al. BMC Plant Biol. 2026;26(NA). PMC12997676, F6

Caption: Effects of silicon nanoparticles (SiNPs) on the flavonoid biosynthesis pathway in P70 pepper fruits during postharvest storage. This pathway was reconstructed based on the KEGG pathway database (ko00940, ko00941, and ko00944) and the detected metabolites. Yellow boxes indicate metabolites with significant changes. The heatmap displays the log₂ fold change (log₂FC) values of differential flavonoid metabolites in each comparison group (LT-NP vs. LT, LT-NP vs. RT, and LT-NP vs. RT-NP). Red indicates upregulated metabolites, while blue indicates downregulated metabolites. The treatments were as follows: room temperature (RT), RT + SiNPs (RT-NP), low temperature (LT), and LT + SiNPs (LT-NP). Each treatment included three independent biological replicates, and the same applies to the following figures
